MNXR192873: reaction in the MetaNetX namespace

Reaction: (S-adenosyl-L-methionyl)adenylate (MNXM1132185) + a holo [ClbH non-ribosomal peptide synthase] (MNXM1134225) = S-adenosyl-L-methionyl-[ClbH non-ribosomal peptide synthase] (MNXM1134764) + H(+) (MNXM1) + AMP (MNXM728294)
Mass and charge balanced.
Compounds:
- (S-adenosyl-L-methionyl)adenylate (MNXM1132185; metacycM:CPD-22725), C25H35N11O11PS, charge 1, SMILES C[S@@+](CC[C@H]([NH3+])C(=O)OP(=O)([O-])OC[C@H]1O[C@@H](N2C=NC3=C(N)N=CN=C32)[C@H](O)[C@@H]1O)C[C@H]1O[C@@H](N2C=NC3=C(N)N=CN=C32)[C@H](O)[C@@H]1O
- a holo [ClbH non-ribosomal peptide synthase] (MNXM1134225; metacycM:ClbH-NRPS), C14H25N3O8PS*2, charge -1, SMILES [*]N[C@@H](COP(=O)([O-])OCC(C)(C)[C@@H](O)C(=O)NCCC(=O)NCCS)C([*])=O
- S-adenosyl-L-methionyl-[ClbH non-ribosomal peptide synthase] (MNXM1134764; metacycM:SAM-ClbH-NRPS), C29H47N9O12PS2*2, charge 1, SMILES [*]N[C@@H](COP(=O)([O-])OCC(C)(C)[C@@H](O)C(=O)NCCC(=O)NCCSC(=O)[C@@H]([NH3+])CC[S@+](C)C[C@H]1O[C@@H](N2C=NC3=C(N)N=CN=C32)[C@H](O)[C@@H]1O)C([*])=O
- H(+) (MNXM1; mnx:PROTON), H, charge 1, SMILES [H+]
- AMP (MNXM728294; chebi:456215), C10H12N5O7P, charge -2, SMILES NC1=NC=NC2=C1N=CN2[C@@H]1O[C@H](COP(=O)([O-])[O-])[C@@H](O)[C@H]1O

The same reaction in each source database:
- MetaCyc RXN-21111: (S-adenosyl-L-methionyl)adenylate + a holo [ClbH non-ribosomal peptide synthase] => S-adenosyl-L-methionyl-[ClbH non-ribosomal peptide synthase] + AMP + H+
